1,2-diacyl-sn-glycero-3-phospho-(1'-sn-glycerol)(1-) (Homo sapiens): relations recorded in HumanCyc
The pairs below are inferred automatically from reactions and complexes. Any citations are for those, not for the pair itself.

1,2-diacyl-sn-glycero-3-phospho-(1'-sn-glycerol)(1-) is used to produce glycerol.